ApiAP2 transcription factor PfAP2-HS drives activation of essential heat-shock responses

Organism: Plasmodium falciparum 3D7
Source: Malaria Parasite Metabolic Pathways (MPMP)

Proteins in the map:
- hsp70-1: PF3D7_0818900 (PfHsp70-1)
- hsp90: PF3D7_0708400 (heat shock protein 90)
- PfAP2-HS: PF3D7_1342900 (ap2 domain transcription factor ap2-hs)

Category: Biochemistry > Post-translational - Chaperones and protein structure modifications
